Citrate cycle in Lacticaseibacillus casei
Subsystem of Koduru2022 - Lactobacillus casei subsp. casei ATCC 393 (BioModels MODEL2210190001), a genome-scale metabolic model of Lacticaseibacillus casei. It holds 5 reactions and 9 genes.

reaction | equation | compartment | EC | gene rule | PMID
CITL: Citrate lyase | Citrate -> Acetate + Oxaloacetate | cytoplasm | 4.1.3.6 | COBRAProtein151 and COBRAProtein156 and COBRAProtein155 and COBRAProtein154 and COBRAProtein153 and COBRAProtein152 | -
MDH: malate dehydrogenase | L-Malate + NAD+ <-> H+ + NADH + Oxaloacetate | cytoplasm | 1.1.1.37 | COBRAProtein30 | -
MDH2: malate dehydrogenase | L-Malate + NADP+ <-> H+ + NADPH + Oxaloacetate | cytoplasm | 1.1.99.16 | COBRAProtein30 | -
AKGDH: 2-Oxoglutarate dehydrogenase complex | 2-Oxoglutarate + CoA + NAD+ <-> CO2 + NADH + Succinyl-CoA | cytoplasm | 1.8.1.4 | COBRAProtein60 | -
SUCD1: Succinate dehydrogenase | FAD + Succinate <-> FADH2 + Fumarate | cytoplasm | 1.3.99.1 | COBRAProtein626 | -

Genes: COBRAProtein151, COBRAProtein156, COBRAProtein155, COBRAProtein154, COBRAProtein153, COBRAProtein152, COBRAProtein30, COBRAProtein60, COBRAProtein626